Organism: Bos taurus
Type: enzyme
EC: 1.1.1.300
General function: Lipid transport and metabolism
Specific function: Retinol dehydrogenase with a clear preference for NADP. Converts all-trans-retinol to all-trans-retinal. Has no detectable activity towards 11-cis-retinol, 9-cis-retinol and 13-cis-retinol (By similarity).

Associated metabolites
NADP; NADPH; Vitamin A; Retinal

Pathways
Cofactor metabolism; Retinol Metabolism (SMP0087260)

Protein: Retinol dehydrogenase 10 (gene RDH10, UniProt Q8HZT6, BMDBP00716)